Ortholog: isomaltose glucohydrolase
KEGG ortholog K22308
EC: 3.2.1.205

## Reactions catalysed
Isomaltose + H2O <=> beta-D-Glucose + D-Glucose (R11791)

## Functional classification
KEGG Orthology (KO) > Not Included in Pathway or Brite > Unclassified: metabolism > Enzymes with EC numbers
Enzymes > 3. Hydrolases > 3.2  Glycosylases > 3.2.1  Glycosidases, i.e. enzymes that hydrolyse O- and S-glycosyl compounds > 3.2.1.205  isomaltose glucohydrolase

## Cross-references
COG: COG3387
CAZy: GH15

## References
Tagami T et al. Two Novel Glycoside Hydrolases Responsible for the Catabolism of Cyclobis-(1-->6)-alpha-nigerosyl. J Biol Chem 291:16438-47 (2016) doi:10.1074/jbc.M116.727305
